Terpenes
Homo sapiens, Comparative Toxicogenomics Database, MeSH D013729

Terpenes deficiency results in increased activity of protein:
- CASP1 (PMID 24073415)

Terpenes deficiency results in increased secretion of protein:
- IL1B (PMID 24073415)

Interactions in context:
- [Plant Extracts co-treated with Terpenes co-treated with ginsenoside Rg3] inhibits the reaction [Chlorodiphenyl (54% Chlorine) results in decreased expression of BDNF protein] (PMID 24394491)
- [staurosporine aglycone binds to and results in decreased activity of NTRK2 protein] inhibits the reaction [[Plant Extracts co-treated with Terpenes co-treated with ginsenoside Rg3] inhibits the reaction [Chlorodiphenyl (54% Chlorine) results in decreased expression of BDNF protein]] (PMID 24394491)
- [staurosporine aglycone binds to and results in decreased activity of NTRK2 protein] inhibits the reaction [[Plant Extracts co-treated with Terpenes co-treated with ginsenoside Rg3] results in decreased susceptibility to Chlorodiphenyl (54% Chlorine)] (PMID 24394491)
- [staurosporine aglycone binds to and results in decreased activity of NTRK2 protein] results in decreased susceptibility to [Plant Extracts co-treated with Terpenes co-treated with ginsenoside Rg3] (PMID 24394491)

Effects on cell and tissue processes:
- [Plant Extracts co-treated with Terpenes co-treated with ginsenoside Rg3] inhibits the reaction [Chlorodiphenyl (54% Chlorine) affects brain-derived neurotrophic factor receptor signaling pathway], in Cell Line, Tumor (PMID 24394491)
- [Plant Extracts co-treated with Terpenes co-treated with ginsenoside Rg3] inhibits the reaction [Chlorodiphenyl (54% Chlorine) affects neurotrophin TRK receptor signaling pathway], in Cell Line, Tumor (PMID 24394491)
- Terpenes deficiency results in increased positive regulation of inflammatory response, in Monocytes (PMID 24073415)
- Terpenes deficiency results in increased positive regulation of NLRP3 inflammasome complex assembly, in Monocytes (PMID 24073415)
- [Plant Extracts co-treated with Terpenes co-treated with ginsenoside Rg3] inhibits the reaction [Chlorodiphenyl (54% Chlorine) affects reactive oxygen species metabolic process], in Cell Line, Tumor (PMID 24394491)
